Candidate Homo sapiens genes, from OCR of the figure and alias matching: RIPK3, MLKL, MCU, NLRP3

Caption: RIPK-3 (receptor-interacting serine/threonine protein-kinase-3) regulates necroptosis and NLRP3 activation in the lung. During Streptococcus pneumoniae infection, RIPK-3 initiates mitochondrial ROS production to regulate MLKL-mediated necroptosis. In addition to necroptosis, RIPK-3 activates NLRP3 inflammasome via mitochondrial ROS–AKT pathway to induce an immune response against S. pneumoniae. MCU = mitochondrial calcium uniporter; MLKL = mixed lineage kinase domain-like; mPTP = mitochondrial permeability transition pore; NLRP3 = NLR family pyrin domain containing 3; ROS = reactive oxygen species.
Paper: Kill Two Birds with One Stone: Role of the RIPK-3 in Necroptosis and Inflammasome Activation. Sagar Paudel, et al. Am J Respir Cell Mol Biol. 2021 May;64(5):525-527. PMC8086039, F1
Pathway figure: Kill Two Birds with One Stone: Role of the RIPK-3 in Necroptosis and Inflammasome Activation
